Organism: Pseudomonas aeruginosa PAO1
Source: PAMDB

## Reactions of these enzymes among the pathway's metabolites
1. 4-hydroxyphenylpyruvate + oxygen => CO2 + homogentisate; enzyme: 4-hydroxyphenylpyruvate dioxygenase (hpd)

## Proteins
4-hydroxyphenylpyruvate dioxygenase (hpd, PA0865); homogentisate 1,2-dioxygenase homogentisicase (hmgA, PA2009); maleylacetoacetate isomerase glutathione transferase zeta 1 (maiA, PA2007); fumarylacetoacetase fumarylacetoacetate hydrolase; beta-diketonase (fahA, PA2008); aromatic amino acid aminotransferase (phhC, PA0870); Aromatic-amino-acid aminotransferase (tyrB, PA3139)

## Metabolites
2-oxoglutarate; L-tyrosine; L-glutamate; H2O; fumarate; acetoacetate; 4-fumaryl-acetoacetate; H+; 4-maleyl-acetoacetate; oxygen; 4-hydroxyphenylpyruvate; CO2; homogentisate

Pathway: tyrosine degradation I (TYRFUMCAT-PWY)